# S-adenosyl-L-methionine:amine N-methyltransferase
KEGG reaction R08537

## Equation
S-Adenosyl-L-methionine + N-Methylserotonin <=> S-Adenosyl-L-homocysteine + Bufotenine

## Compounds
- S-Adenosyl-L-methionine (C00019, C15H22N6O5S)
- S-Adenosyl-L-homocysteine (C00021, C14H20N6O5S)
- N-Methylserotonin (C06212, C11H14N2O)
- Bufotenine (C08299, C12H16N2O)

## Substrate-product pairs
- S-Adenosyl-L-methionine / S-Adenosyl-L-homocysteine (RC00003)
- N-Methylserotonin / Bufotenine (RC00181)

## Enzymes
- amine N-methyltransferase (EC 2.1.1.49)

## Comment
- following after R02910
